A drug

## Properties
* Formula: C5H12N8
* Exact mass: 184.1185
* Mol weight: 184.20

## Efficacy
* Antineoplastic

## Targets
* AMD1

## Pathways of the targets
* Cysteine and methionine metabolism (hsa00270)
* Arginine and proline metabolism (hsa00330)

This drug is Mitoguazone (INN).
KEGG drug D07258

## Classification
* Anatomical Therapeutic Chemical (ATC) classification > L ANTINEOPLASTIC AND IMMUNOMODULATING AGENTS > L01 ANTINEOPLASTIC AGENTS > L01X OTHER ANTINEOPLASTIC AGENTS > L01XX Other antineoplastic agents > L01XX16 Mitoguazone
* Target-based classification of drugs > Enzymes > Lyases (EC4) > Carboxy-lyases > AMD1

## Comment
* ATC code: L01XX16

## Cross-references
* CAS: 459-86-9
* PubChem: 51091596
* ChEBI: 43996
* PDB-CCD: MGB[PDBj]
* LigandBox: D07258
* J-GLOBAL: J5.766E
